hyperforin and adhyperforin biosynthesis (MetaCyc pathway; reactions matched in BKMS-react)

- phloroisovalerophenone synthase (EC 2.3.1.156); 2,4,6-trihydroxybenzophenone synthase (EC 2.3.1.220): isovaleryl-CoA + 3 malonyl-CoA = 4 CoA + 3 CO2 + phlorisovalerophenone
   note: natural substrates
   ids: KEGG R05331; MetaCyc 2.3.1.156-RXN; BRENDA BR29473
- phloroisovalerophenone synthase (EC 2.3.1.156); 2,4,6-trihydroxybenzophenone synthase (EC 2.3.1.220): isobutyryl-CoA + 3 malonyl-CoA = 4 CoA + 3 CO2 + phlorisobutyrophenone
   note: natural substrates
   ids: MetaCyc RXN-7805; BRENDA BR52116
- 2-acylphloroglucinol 4-prenyltransferase (EC 2.5.1.136): dimethylallyl diphosphate + phlorisobutyrophenone = diphosphate + 2-methyl-1-[2,4,6-trihydroxy-3-(3-methylbut-2-en-1-yl)phenyl]propan-1-one
   note: natural substrates
   ids: MetaCyc RXN-7812; BRENDA BS438323
- 2-acylphloroglucinol 4-prenyltransferase (EC 2.5.1.136): dimethylallyl diphosphate + phlorisovalerophenone = diphosphate + 3-methyl-1-[2,4,6-trihydroxy-3-(3-methylbut-2-en-1-yl)phenyl]propan-1-one
   note: natural substrates
   ids: MetaCyc RXN-7811; BRENDA BS438324
- 2-acyl-4-prenylphloroglucinol 6-prenyltransferase (EC 2.5.1.137): dimethylallyl diphosphate + 2-methyl-1-[2,4,6-trihydroxy-3-(3-methylbut-2-en-1-yl)phenyl]propan-1-one = diphosphate + deoxycohumulone
   note: natural substrates
   ids: MetaCyc RXN-7813; BRENDA BS439498
- 2-acyl-4-prenylphloroglucinol 6-prenyltransferase (EC 2.5.1.137): dimethylallyl diphosphate + 3-methyl-1-[2,4,6-trihydroxy-3-(3-methylbut-2-en-1-yl)phenyl]propan-1-one = diphosphate + deoxyhumulone
   note: natural substrates
   ids: MetaCyc RXN-7810; BRENDA BS439500
- no enzyme assigned: deoxyhumulone + geranyl diphosphate + prenyl diphosphate + H+ = adhyperforin + diphosphate
   note: natural substrates
   ids: MetaCyc RXN-13549
- no enzyme assigned: deoxycohumulone + prenyl diphosphate + geranyl diphosphate + H+ = hyperforin + diphosphate
   note: natural substrates
   ids: MetaCyc RXN-9135
Gene names in square brackets are Swiss-Prot proteins with that EC number.